Organism: Homo sapiens

Regulation collected from pathway and interaction resources:
- Signalling regulators without a cited paper, each inhibits [this gene product]: BMP3, LEFTY1, LEFTY2 [CellChatDB-cofactors]; CHRD, NOG [CellChatDB-cofactors, KEGG, KEGG-MEDICUS, Wang]; GREM1, NBL1 [CellChatDB-cofactors, KEGG, KEGG-MEDICUS]; GREM2 [CellChatDB-cofactors, KEGG-MEDICUS]; PARN [KEGG]
- hsa-miR-204-5p targets the mRNA of [this gene product] [miRTarBase; PMID 33461605]

Intercellular roles and location: ecm, intracellular, ligand, secreted

Target: GDF7
Identifier: Q7Z4P5
Protein name: Growth/differentiation factor 7